3-((2-fluorothiazol-4-yl)ethynyl)-5-fluorobenzonitrile
Rattus norvegicus, Comparative Toxicogenomics Database, MeSH C575637

3-((2-fluorothiazol-4-yl)ethynyl)-5-fluorobenzonitrile binds to protein:
- Grm5 (PMID 21207959)
